Equation: trans-3-hydroxy-L-proline = 1-pyrroline-2-carboxylate + H2O
Participants:
- trans-3-hydroxy-L-proline [trans-3-hydroxy-L-proline zwitterion]: CHEBI:57938; formula C5H9NO3, charge 0; SMILES O=C([O-])[C@H]1[NH2+]CC[C@@H]1O
- 1-pyrroline-2-carboxylate [1-pyrroline-2-carboxylic acid zwitterion]: CHEBI:39785; formula C5H7NO2, charge 0; SMILES O=C([O-])C1=[NH+]CCC1
- H2O [water]: CHEBI:15377; formula H2O, charge 0; SMILES O
Reaction SMILES (left to right): O=C([O-])[C@H]1[NH2+]CC[C@@H]1O>>O=C([O-])C1=[NH+]CCC1.[H]O[H]
Status: approved, chemically balanced.

Enzymes curated in Swiss-Prot (23 proteins, 23 organisms):
- Agrobacterium fabrum (strain C58 / ATCC 33970) (Agrobacterium tumefaciens (strain C58)): Atu4684 (A9CH01; experimental; PMID:24980702)
- Ancylobacter novellus (strain ATCC 8093 / DSM 506 / JCM 20403 / CCM 1077 / IAM 12100 / NBRC 12443 / NCIMB 10456) (Starkeya novella): Snov_0155 (D7A0Y1; experimental; PMID:25608448)
- Azospirillum brasilense: lhpH (V5YXI5; experimental; PMID:24649405)
- Bacillus cereus (strain ATCC 10987 / NRS 248): BCE_0994 (Q73CS0; experimental; PMID:24980702)
- Bacillus cereus (strain ATCC 14579 / DSM 31 / CCUG 7414 / JCM 2152 / NBRC 15305 / NCIMB 9373 / NCTC 2599 / NRRL B-3711): BC_0905 (Q81HB1; experimental; PMID:24980702)
- Bacillus thuringiensis subsp. konkukian (strain 97-27): prdF (Q6HMS9; experimental; PMID:24980702)
- Brucella suis biovar 1 (strain 1330): BR0337 (Q8G2I3; experimental; PMID:24980702)
- Burkholderia ambifaria (strain ATCC BAA-244 / DSM 16087 / CCUG 44356 / LMG 19182 / AMMD) (Burkholderia cepacia (strain AMMD)): Bamb_3769 (Q0B950; experimental; PMID:24980702)
- Colwellia psychrerythraea (strain 34H / ATCC BAA-681) (Vibrio psychroerythus): lhpH (Q485S0; experimental; PMID:24649405)
- Gillisella ampelina (strain ATCC BAA-846 / DSM 112012 / S4) (Agrobacterium vitis): Avi_7022 (B9K4G4; experimental; PMID:24980702)
- Homo sapiens (Human): L3HYPDH (Q96EM0; experimental; PMID:22528483, PMID:24649405)
- Mus musculus (Mouse): L3hypdh (Q9CXA2; experimental; PMID:22528483)
- Paracoccus denitrificans (strain Pd 1222): Pden_1184 (A1B195; experimental; PMID:24980702)
- Pseudomonas aeruginosa (strain ATCC 15692 / DSM 22644 / CIP 104116 / JCM 14847 / LMG 12228 / 1C / PRS 101 / PAO1): lhpL (Q9I489; experimental; PMID:27929065, PMID:24980702)
- Rhizobium meliloti (strain 1021) (Ensifer meliloti) (Sinorhizobium meliloti): RB0260 (Q92WR9; experimental; PMID:24980702)
- Roseibium aggregatum (strain ATCC 25650 / DSM 13394 / JCM 20685 / NBRC 16684 / NCIMB 2208 / IAM 12614 / B1) (Stappia aggregata): SIAM614_28502 (A0NXQ9; experimental; PMID:24980702)
- Saccoglossus kowalevskii (Acorn worm): l3hypdh (P0DKB4; experimental; PMID:22528483)
- Shewanella pealeana (strain ATCC 700345 / ANG-SQ1): Spea_1705 (A8H392; experimental; PMID:24980702)
- Shewanella woodyi (strain ATCC 51908 / MS32): Swoo_2821 (B1KJ76; experimental; PMID:24980702)
- Bos taurus (Bovine): L3HYPDH (Q3SX04)
- Burkholderia cenocepacia (strain HI2424): lhpH (A0B0B8; by similarity)
- Pongo abelii (Sumatran orangutan) (Pongo pygmaeus abelii): L3HYPDH (Q5RC28)
- Xenopus tropicalis (Western clawed frog) (Silurana tropicalis): l3hypdh (Q66II5)

Literature: PMID:24980702, PMID:25608448, PMID:22528483, PMID:24649405

Enzyme classification: EC 4.2.1.77, trans-L-3-hydroxyproline dehydratase
Gene Ontology function: GO:0050346 trans-L-3-hydroxyproline dehydratase activity
Cross-references: MetaCyc TRANS-L-3-HYDROXYPROLINE-DEHYDRATASE-RXN; KEGG R04374
Rhea entry RHEA:10320.
